NDRG2: innate immunity interactions
Curated in InnateDB. Organism: Homo sapiens.

KLF4 interacts with NDRG2 (physical association; NDRG2 dna). chromatin immunoprecipitation assay, epithelial cell, neuroblastoma cell line, PMID 25889839
NDRG2 interacts with HIF1A (transcriptional regulation; NDRG2 dna). chromatin immunoprecipitation assays, epithelial cell, lung adenocarcinoma cell line, PMID 18209490